GPR35
Organism: Homo sapiens
Identifier: Q9HC97
Protein name: G protein-coupled receptor 35

Regulation collected from pathway and interaction resources:
1. CXCL17 (C-X-C motif chemokine 17) activates GPR35 [CellTalkDB, connectomeDB2020, scConnect; PMID 25411203]
2. 3845 acts on GPR35 [Guide2Pharma; PMID 16754668, 23396314]
3. 56947016 acts on GPR35 [Guide2Pharma; PMID 20361937]

Intercellular roles and location: cell surface, extracellular, plasma membrane, plasma membrane transmembrane, receptor, transmembrane